Curated chemical-gene interactions, Comparative Toxicogenomics Database
Organism: Homo sapiens

The compound results in increased activity of protein:
- NR1I2 (PMID 25455453)

Interactions in context:
- CBR1 protein results in increased reduction of the compound (PMID 28322780)
- the compound inhibits the reaction [UGT2B7 protein results in increased chemical synthesis of aldosterone 18-glucuronide] (PMID 19740398)
- the compound inhibits the reaction [UGT2B7 protein results in increased glucuronidation of Aldosterone] (PMID 19740398)
- UGT2B7 protein alternative form results in increased glucuronidation of the compound (PMID 8423545)
- UGT2B7 protein results in increased glucuronidation of the compound (PMID 8517101)

Compound: tiaprofenic acid (MeSH C021270)
